Candidate Homo sapiens genes, from OCR of the figure and alias matching: SAP30, CDC73, TAF9, ARL3, BUB1, BUB3, RAD51, ARL1, VPS29, RAD52, VPS51, RAD50, RAD18

Caption: Each example is shown in a pair: left: pathway 1, right: pathway 2. Heavy blue lines represent physical interactions (protein-protein interaction and/or protein-DNA interactions) between genes and red lines represent synthetic lethal interactions. Diamonds and Boxes represent genes with the dominant function for pathway 1 and pathway 2, respectively (see text for details). (A) The dynein-dynactin pathway and protein depolymerization. (B) Histone deacetylation and histone methylation. (C) Actin filament-based process and chitin metabolic process. (D) Positive regulation of RNA elongation and double-strand break repair via single-strand annealing. (E) Tubulin folding and spindle checkpoint. (F) Golgi to plasma membrane protein transport and retrograde transport, endosome to Golgi.
Paper: Mapping Genetically Compensatory Pathways from Synthetic Lethal Interactions in Yeast. Xiaotu Ma, et al. PLoS One. 2008;3(4):e1922. PMC2275788, F2
Pathway figure: Mapping Genetically Compensatory Pathways from Synthetic Lethal Interactions in Yeast
